RHEA:38767: 1-(9Z-octadecenoyl)-2-hexadecanoyl-sn-glycero-3-phosphocholine + N-(acetyl)-sphing-4-enine = 1-(9Z-octadecenoyl)-N-(acetyl)-sphing-4-enine + 2-hexadecanoyl-sn-glycero-3-phosphocholine

Left side:
- 1-(9Z-octadecenoyl)-2-hexadecanoyl-sn-glycero-3-phosphocholine [1-oleoyl-2-palmitoyl-sn-glycero-3-phosphocholine]: CHEBI:74667; formula C42H82NO8P, charge 0; SMILES CCCCCCCC/C=C\CCCCCCCC(=O)OC[C@H](COP(=O)([O-])OCC[N+](C)(C)C)OC(=O)CCCCCCCCCCCCCCC
- N-(acetyl)-sphing-4-enine [N-acetylsphingosine]: CHEBI:46979; formula C20H39NO3, charge 0; SMILES CCCCCCCCCCCCC/C=C/[C@@H](O)[C@H](CO)NC(C)=O
Right side:
- 1-(9Z-octadecenoyl)-N-(acetyl)-sphing-4-enine [1-O-oleoyl-N-acetylsphingosine]: CHEBI:76054; formula C38H71NO4, charge 0; SMILES CCCCCCCC/C=C\CCCCCCCC(=O)OC[C@H](NC(C)=O)[C@H](O)/C=C/CCCCCCCCCCCCC
- 2-hexadecanoyl-sn-glycero-3-phosphocholine [2-palmitoyl-sn-glycero-3-phosphocholine]: CHEBI:76078; formula C24H50NO7P, charge 0; SMILES CCCCCCCCCCCCCCCC(=O)O[C@H](CO)COP(=O)([O-])OCC[N+](C)(C)C
Reaction SMILES (left to right): CCCCCCCC/C=C\CCCCCCCC(=O)OC[C@H](COP(=O)([O-])OCC[N+](C)(C)C)OC(=O)CCCCCCCCCCCCCCC.CCCCCCCCCCCCC/C=C/[C@@H](O)[C@H](CO)NC(C)=O>>CCCCCCCC/C=C\CCCCCCCC(=O)OC[C@H](NC(C)=O)[C@H](O)/C=C/CCCCCCCCCCCCC.CCCCCCCCCCCCCCCC(=O)O[C@H](CO)COP(=O)([O-])OCC[N+](C)(C)C
Status: approved, chemically balanced.
Specific form of: N-(acetyl)-sphing-4-enine + a 1,2-diacyl-sn-glycero-3-phosphocholine = 1-O-acyl-N-(acetyl)-sphing-4-enine + a 2-acyl-sn-glycero-3-phosphocholine (RHEA:44512)

Enzymes curated in Swiss-Prot (5 proteins, 5 organisms):
- Homo sapiens (Human): PLA2G15, Lysosomal phospholipase A and acyltransferase (Q8NCC3; physiological direction left-to-right; experimental; PMID:29724779)
- Mus musculus (Mouse): Pla2g15, Lysosomal phospholipase A and acyltransferase (Q8VEB4; physiological direction left-to-right; experimental; PMID:16837646)
- Bos taurus (Bovine): PLA2G15, Lysosomal phospholipase A and acyltransferase (Q8WMP9; physiological direction left-to-right; by similarity)
- Canis lupus familiaris (Dog) (Canis familiaris): PLA2G15, Lysosomal phospholipase A and acyltransferase (Q6XPZ3; physiological direction left-to-right; by similarity)
- Rattus norvegicus (Rat): Pla2g15, Lysosomal phospholipase A and acyltransferase (Q675A5; physiological direction left-to-right; by similarity)

Literature: PMID:16837646, PMID:29724779
